Organism: Actinobacillus pleuropneumoniae serotype 3 (strain JL03)

Sub-pathway: dUMP from dCTP (dUTP route)
Step 1 of 2: dCTP deaminase, gene dcd (APJL_0843), UniProt B0BPB6, EC 3.5.4.13
  dCTP + H2O + H(+) = dUTP + NH4(+) [RHEA:22680]
  Function: Catalyzes the deamination of dCTP to dUTP.
  Evidence for the pathway: by sequence model
Step 2 of 2: Deoxyuridine 5'-triphosphate nucleotidohydrolase, gene dut (APJL_2015), UniProt B0BTZ3, EC 3.6.1.23
  dUTP + H2O = dUMP + diphosphate + H(+) [RHEA:10248]
  Cofactors: Mg(2+)
  Evidence for the pathway: by sequence model

Pathway: dUMP biosynthesis (pyrimidine metabolism) in Actinobacillus pleuropneumoniae serotype 3 (strain JL03).
